# MARK2
Type: protein
Organism: Homo sapiens
Identifier: Q7KZI7
Protein name: Serine/threonine-protein kinase MARK2

Curated causal relations that act on it:
1. GSK3B (Glycogen synthase kinase-3 beta) up-regulates the activity of MARK2 by phosphorylation at Ser212 (KLDTFCGsPPYAAPE).
  Evidence (PMID 16257959; Homo sapiens): GSK-3beta directly phosphorylates and activates MARK2/PAR-1. Our further findings led us to conclude that GSK-3beta phosphorylates MARK2 on Ser-212, one of the two reported phosphorylation sites (Thr-208 and Ser-212) found in the activation loop of MARK2.
2. STK11 (Serine/threonine-protein kinase STK11) up-regulates the activity of MARK2 by phosphorylation at Thr208 (TFGNKLDtFCGSPPY).
  Evidence (PMID 18424437; in vitro): MARK family kinases can be activated by phosphorylation of a conserved threonine (Thr-208 in MARK2), and inactivated by phosphorylation of a serine (Ser-212), both in the activation loop of the catalytic domain. Activation is achieved by the kinases MARKK/TAO1 or LKB1, although the inactivating kinase was unknown. We show here that GSK3beta serves the role of the inhibitory kinase.
3. STK11 (Serine/threonine-protein kinase STK11) up-regulates MARK2 by phosphorylation at Thr208 (TFGNKLDtFCGSPPY).
  Evidence (PMID 17573348; Homo sapiens): Here we show in vitro that lkb1 phosphorylates and activates mark2
  Evidence (PMID 14976552; Homo sapiens): Lkb1 is a master kinase that activates 13 kinases of the ampk subfamily, including mark/par-1we recently demonstrated that the lkb1 tumour suppressor kinase, in complex with the pseudokinase strad and the scaffolding protein mo25, phosphorylates and activates amp-activated protein kinase (ampk). A total of 12 human kinases (nuak1, nuak2, brsk1, brsk2, qik, qsk, sik, mark1, mark2, mark3, mark4 and melk) are related to ampk. Here we demonstrate that lkb1 can phosphorylate the t-loop of all the members of this subfamily, apart from melk, increasing their activity >50-fold
4. TAOK1 (Serine/threonine-protein kinase TAO1) up-regulates the activity of MARK2 by phosphorylation at Thr208 (TFGNKLDtFCGSPPY).
  Evidence (PMID 18424437; in vitro): MARK family kinases can be activated by phosphorylation of a conserved threonine (Thr-208 in MARK2), and inactivated by phosphorylation of a serine (Ser-212), both in the activation loop of the catalytic domain. Activation is achieved by the kinases MARKK/TAO1 or LKB1, although the inactivating kinase was unknown. We show here that GSK3beta serves the role of the inhibitory kinase.
5. GSK3B (Glycogen synthase kinase-3 beta) down-regulates the activity of MARK2 by phosphorylation at Ser212 (KLDTFCGsPPYAAPE).
  Evidence (PMID 18424437; in vitro): MARK family kinases can be activated by phosphorylation of a conserved threonine (Thr-208 in MARK2), and inactivated by phosphorylation of a serine (Ser-212), both in the activation loop of the catalytic domain. Activation is achieved by the kinases MARKK/TAO1 or LKB1, although the inactivating kinase was unknown. We show here that GSK3beta serves the role of the inhibitory kinase.
6. PRKACA (cAMP-dependent protein kinase catalytic subunit alpha) down-regulates the activity of MARK2 by phosphorylation at Ser409 (NPKQRRFsDQAAGPA).
  Evidence (PMID 25512381; Homo sapiens, HEK-293 cell): Here, we found the disruption of microtubule and neurite outgrowth induced by MARK2 overexpression was blocked by active PKA. The interaction between PKA and MARK2 was confirmed by coimmunoprecipitation and immunocytochemistry both in vitro and in vivo. PKA was found to inhibit MARK2 kinase activity by phosphorylating a novel site, serine 409.
7. PRKCZ (Protein kinase C zeta type) down-regulates MARK2 by phosphorylation at Thr596 (RGVSSRStFHAGQLR).
  Evidence (PMID 15084291; Homo sapiens): Hpar-1b is phosphorylated by apkc on threonine 595 importantly, phosphorylation of hpar-1b on t595 negatively regulates the kinase activity and plasma membrane localization of hpar-1b in vivo.